Organism: Homo sapiens
EC: 1.1.1.40
Location: Cytoplasm
General function: Involved in oxidoreductase activity
Domains: malic (PF00390), Malic_M (PF03949)

## Reactions
reaction R00216 (experimental data)

## Associated metabolites
Magnesium; Manganese; NADP; NADPH; Malic acid; Pyruvic acid; NAD; NADH; Carbon dioxide; Oxalacetic acid; Hydrogen Ion

## Pathways
Glutaminolysis and Cancer (SMP02298); Leigh Syndrome (SMP00196); PPAR signaling pathway (map03320); Primary hyperoxaluria II, PH2 (SMP00558); Pyruvate Decarboxylase E1 Component Deficiency (PDHE1 Deficiency) (SMP00334); Pyruvate Dehydrogenase Complex Deficiency (SMP00212); Pyruvate kinase deficiency (SMP00559); Pyruvate metabolism (map00620); Pyruvate metabolism (map00620); Transfer of Acetyl Groups into Mitochondria (SMP00466)

## Gene Ontology
Biological process: response to carbohydrate stimulus; malate metabolic process; response to hormone stimulus; NADP biosynthetic process; carbohydrate metabolic process; protein tetramerization; cellular lipid metabolic process
Cellular component: mitochondrion; cytosol
Function: malic enzyme activity; cation binding; metal ion binding; binding; nucleotide binding; catalytic activity; ion binding; oxidoreductase activity; nad or nadh binding; oxidoreductase activity, acting on ch-oh group of donors; oxidoreductase activity, acting on the ch-oh group of donors, nad or nadp as acceptor; malate dehydrogenase activity
Molecular function: malate dehydrogenase (oxaloacetate-decarboxylating) activity; malate dehydrogenase (oxaloacetate-decarboxylating) (NADP+) activity; ADP binding; NADP binding; NAD binding; electron carrier activity; manganese ion binding
Process: metabolic process; cellular metabolic process; organic acid metabolic process; oxoacid metabolic process; carboxylic acid metabolic process; oxidation reduction; dicarboxylic acid metabolic process; malate metabolic process

## References
PMID 14574404, PMID 15489334, PMID 19608861, PMID 19413330, PMID 8187880, PMID 7622060, PMID 8804575

Protein: NADP-dependent malic enzyme (gene ME1, UniProt P48163, HMDBP00857, locus 6q12); also called Malic enzyme 1, NADP-ME